lathyrine biosynthesis

Organisms with evidence: Lathyrus tingitanus
Source: PlantCyc 17.0

Steps:
1. uracil => 2-hydroxy-4-carboxypyrimidine
   no enzyme is linked to this step in the database
2. 2-hydroxy-4-carboxypyrimidine => 2-amino-4-carboxypyrimidine
   no enzyme is linked to this step in the database
3. H+ + 2-amino-4-carboxypyrimidine + L-serine => lathyrine + CO2 + H2O
   enzyme: lathyrine synthase [Lathyrus tingitanus], gene not recorded. Note: Lathyrine synthase is a novel enzyme which catalyzes the last step of lathyrine biosynthesis, a decarboxylation reaction occurring simultaneously with the introduction of the alanine side chain to the pyrimidine ring. The enzyme is biotin-dependent which is unusual for a decarboxylation enzyme, as biotin is usually involved in carboxylation. Biotin stimulates the enzyme activity by 7-fold, whereas the avidin, a common inhibitor of biotin-dependent enzymes, is significantly inhibitory. The enzyme also requires pyridoxal 5'-phosphate. Failure to precipitate the enzyme at 100% saturation with ammonia sulphate suggests that the enzyme has a low molecular weight. The enzyme exhibited a bimodal pH optimum curve with a major peak at pH 4.5 and a minor one at pH 7.2. This suggests more than one ionic form of the enzyme is catalytic active.

Identifier: PWY-1
Pathway class: Non-Protein Amino Acid Biosynthesis
Expected taxonomic range: Fabaceae

Summary:
Over 200 non-protein amino acids are present in plants. Many occur in free forms while some are detected in peptide conjugates. Many have toxic properties. The role of non-protein amino acids in plants has been proposed to include serving as defense compounds against predators, as storage forms of carbon and nitrogen, and as detoxification products. Lathyrine is a non-protein amino acid. It occurs in various Lathyrus species. It may serve as a nitrogen storage form. Lathyrine constitutes more than 2% of the dry weight of Lathyrus tingitanus seeds. It may also serve as a plant uracil detoxification mechanism. The pyrimidine ring of lathyrine is originated from uracil. Unlike other N-heterocyclic β-substituted alanines, such as pyrazol-1-ylalanine, mimosine, willardiine and isowillardiine, the alanyl moiety of lathyrine is derived from serine, not acetyl-serine. Lathyrine synthase is a novel enzyme which catalyzes the last step of lathyrine biosynthesis, a decarboxylation reaction occurring simultaneously with the introduction of the alanine side chain to the pyrimidine ring. The enzyme is biotin-dependent which is unusual for a decarboxylation enzyme, as biotin is usually involved in carboxylation. Like other N-heterocyclic β-substituted alanines, lathyrine can be synthesized in a non-enzymic pyridoxal-metal ion system. Either Al3+ or Ga3+ can be effective ions.
